An enzyme

## Reaction
- dolichyl diphosphooligosaccharide + [protein]-L-asparagine = dolichyl diphosphate + a glycoprotein with the oligosaccharide chain attached by N-beta-D-glycosyl linkage to a protein L-asparagine

## Reactions in KEGG
- Dolichyl diphosphooligosaccharide + Protein asparagine <=> Dolichyl diphosphate + Glycoprotein with the oligosaccharide chain attached by N-glycosyl linkage to protein L-asparagine (R04216)
- Protein asparagine + G00008 <=> Dolichyl diphosphate + G00009 (R05976)

## Substrates
- dolichyl diphosphooligosaccharide; [protein]-L-asparagine

## Products
- dolichyl diphosphate; glycoprotein with the oligosaccharide chain attached by N-beta-D-glycosyl linkage to a protein L-asparagine

## Pathways
- N-Glycan biosynthesis (map00510)
- Various types of N-glycan biosynthesis (map00513)
- Metabolic pathways (map01100)

This enzyme is dolichyl-diphosphooligosaccharide---protein glycotransferase.
EC 2.4.99.18
Class: Transferases > Glycosyltransferases > Transferring other glycosyl groups
Systematic name: dolichyl-diphosphooligosaccharide:protein-L-asparagine N-beta-D-oligopolysaccharidotransferase
Also called: dolichyldiphosphooligosaccharide-protein glycosyltransferase; asparagine N-glycosyltransferase; dolichyldiphosphooligosaccharide-protein oligosaccharyltransferase; dolichylpyrophosphodiacetylchitobiose-protein glycosyltransferase; oligomannosyltransferase; oligosaccharide transferase; dolichyldiphosphoryloligosaccharide-protein oligosaccharyltransferase; dolichyl-diphosphooligosaccharide:protein-L-asparagine oligopolysaccharidotransferase; STT3

## Comment
- Occurs in eukaryotes that form a glycoprotein by the transfer of a glucosyl-mannosyl-glucosamine polysaccharide to the side-chain of an L-asparagine residue in the sequence -Asn-Xaa-Ser- or -Asn-Xaa-Thr- (Xaa not Pro) in nascent polypeptide chains. The basic oligosaccharide is the tetradecasaccharide Glc3Man9GlcNAc2 (for diagram {polysacc/Dol14}). However, smaller oligosaccharides derived from it and oligosaccharides with additional monosaccharide units attached may be involved. See ref. [2] for a review of N-glycoproteins in eukaryotes. Man3GlcNAc2 seems to be common for all of the oligosaccharides involved with the terminal N-acetylglucosamine linked to the protein L-asparagine. Occurs on the lumenal face of the endoplasmic reticulum. The dolichol involved normally has 14--21 isoprenoid units with two trans double-bonds at the omega end, and the rest of the double-bonds in cis form.

## Orthologs
- dolichyl-diphosphooligosaccharide---protein glycosyltransferase (STT3, K07151): human STT3B, STT3A; budding yeast STT3; Arabidopsis STT3B, STT3A

## History
- EC 2.4.99.18 created 1984 as EC 2.4.1.119, transferred 2012 to EC 2.4.99.18

## References
- Das RC and Heath EC. Dolichyldiphosphoryloligosaccharide--protein oligosaccharyltransferase; solubilization, purification, and properties. Proc Natl Acad Sci U S A 77:3811-5 (1980) PMID:6933437
- Song W et al. N-glycoproteomics in plants: perspectives and challenges. J Proteomics 74:1463-74 (2011) PMID:21605711
